MNXR178919: TRANS-RXNAVI-26524.ce.brachyexp.CPD0-1300_CPD0-1300

Reaction: PMF [side 1] + D-galactal [side 1] = PMF [side 2] + D-galactal [side 2]
Mass and charge balanced. Transport between compartments.
Compounds:
- PMF (MNXM01; mnx:PMF), H, charge 1, SMILES [H+]
- D-galactal (MNXM48444; chebi:63139), C6H10O4, charge 0, SMILES OC[C@H]1OC=C[C@@H](O)[C@H]1O

The same reaction in each source database:
- ModelSEED rxn29633 (TRANS-RXNAVI-26524.ce.brachyexp.CPD0-1300_CPD0-1300): H+ [outside] + 1,5-anhydro-2-deoxy-D-lyxo-hex-1-enitol [outside] = H+ [inside] + 1,5-anhydro-2-deoxy-D-lyxo-hex-1-enitol [inside]
